EC 2.2.1.6: acetolactate synthase (BRENDA) (part 5 of 20)
Reaction: 2 pyruvate = 2-acetolactate + CO2

Cofactors (continued):
- thiamine diphosphate; further papers [Zuljan 2014, Nguyen 2016, Du 2013, Liu 2015, Ochogavia 2014, Brosnan 2016, Cheng 2016, Yamato 2013, Hu 2015, Baig 2015, Huo 2018, Lonhienne 2017b, Liu 2019, Garcia 2017a, Vercellino 2018, Yang 2018, Garcia 2017b, Lonhienne 2018, Zheng 2015]
- thiamine diphosphate (K0.5 value for holoenzyme 0.0055 mM, for the isolated large subunit 0.24 mM); Geobacillus stearothermophilus [Porat 2004]
- thiamine diphosphate (Km value 0.0092 mM); Pseudomonas sp. [Lang 2011]
- thiamine diphosphate (Km value 0.027 mM); Mycobacterium tuberculosis [Choi 2010]
- thiamine diphosphate (Km value 0.036 mM); Mycobacterium tuberculosis [Choi 2010]
- thiamine diphosphate (Km value 0.2 mM); Escherichia coli [Pham 2010]
- thiamine diphosphate (Km: 0.0012 mM); Escherichia coli, Claviceps purpurea [Grimminger 1979, Maier 1989]
- thiamine diphosphate (Km: 0.0015 mM); Salmonella enterica subsp. enterica serovar Typhimurium [Schloss 1985]
- thiamine diphosphate (Km: 0.0016); Methanococcus aeolicus [Xing 1994]
- thiamine diphosphate (Km: 0.0031 mM); Methanococcus voltae [Xing 1987]
- thiamine diphosphate (Km: 0.0032 mM); Lactococcus lactis [Snoep 1992]
- thiamine diphosphate (Km: 0.0033 mM); Methanococcus maripaludis [Xing 1987]
- thiamine diphosphate (Km: 0.0087 mM for isoenzyme I, 0.026 mM for isoenzyme III); Escherichia coli [DeFelice 1978]
- thiamine diphosphate (Km: 0.11 mM); Saccharomyces cerevisiae [Poulsen 1989]
- thiamine diphosphate (Ks value 0.042 mM); Mycobacterium tuberculosis [Singh 2011]
- thiamine diphosphate (apparent Km value 0.057 mM); Thermotoga maritima [Eram 2015]
- thiamine diphosphate (binding kinetics); Mycobacterium tuberculosis [Choi 2005]
- thiamine diphosphate (dependent on); Escherichia coli, Haemophilus influenzae, Yersinia pseudotuberculosis, Thermotoga maritima, Enterococcus faecalis, Mycobacterium tuberculosis, Pyrococcus furiosus, Myosoton aquaticum, Helianthus annuus, Schoenoplectiella juncoides [Vinogradov 2006, Choi 2007a, Lehwald 2010, Eram 2015, Lee 2013a, Lee 2013b, Baig 2014, Nguyen 2016, Liu 2015, Ochogavia 2014, Yamato 2013]
- thiamine diphosphate (dependent on, TPP binding site of the model structure of enzyme TtALS, overview); Thermus thermophilus [Cheng 2016]
- thiamine diphosphate (dependent on, located centrally in the active site of cALS with a unique V-conformation at the dimer interface to play a central role of intramolecular protontransfer in the catalytic cycle. In catalysis, a divalent metal ion Mg2+ serves to anchor the diphosphate moiety of thiamine diphosphate at the active site of the catalbolic enzyme); Enterococcus faecalis [Lee 2015]
- thiamine diphosphate (dependent on, one molecule per enzyme molecule); Azoarcus sp. [Loschonsky 2014a, Loschonsky 2014c]
- thiamine diphosphate (dependent on, one thiamine diphosphate per monomer); Azoarcus sp. [Loschonsky 2014b]
- thiamine diphosphate (dependent on, the bound cofactor adopts a V-conformation in the active site, fixing the 4'-NH2 group very close to the C2-H of the thiazolium group); Escherichia coli [Chipman 2006]
- thiamine diphosphate (dependent on, the cofactor plays a key role in catalysis. The thiamine diphosphate binding pocket contains the highly conserved proline 126 residue, binding pocket structure, overview. Thiamine diphosphate is located centrally in the active site of AHAS with a unique V-conformation at the dimer interface. In the dimeric structure, one subunit is in contact with the diphosphate moiety of thiamine diphosphate, and the other subunit is in contact with the aminopyrimidine moiety); Mycobacterium tuberculosis [Baig 2013]
- thiamine diphosphate (dependent on, the thiamine function of ThDP interacts with residues of one monomer and the adjacent monomer); Bacillus subtilis [Sommer 2015]
- thiamine diphosphate (dependent on, upon removal of the cofactor, the activity of the enzyme is completely abolished and again restored by readdition of thiamine diphosphate. ThDP has a central role in the enzymes catalytic mechanism. In the active site of enzyme, it is located at its centre with a unique V-conformation at the dimer interface. Decarboxylation of pyruvate is carried out by ThDP); Salmonella enterica subsp. enterica serovar Typhimurium, Saccharomyces cerevisiae, Pseudomonas aeruginosa, Escherichia coli [Gokhale 2015]
- thiamine diphosphate (dependent on, upon removal of the cofactor, the activity of the enzyme is completely abolished and again restored by readdition of thiamine diphosphate. ThDP has a central role in the enzyymes catalytic mechanism. In the active site of enzyme, it is located at its centre with a unique V-conformation at the dimer interface. Decarboxylation of pyruvate is carried out by ThDP); Mycobacterium tuberculosis [Gokhale 2015]
- thiamine diphosphate (required after dialysis); Methanococcus aeolicus, Methanococcus maripaludis, Methanococcus voltae [Xing 1987]
- thiamine diphosphate (required as cofactor); Zea mays, Arabidopsis thaliana, Methanothermococcus thermolithotrophicus, Methanococcus aeolicus, Methanococcus maripaludis, Methanococcus voltae, Salmonella enterica subsp. enterica serovar Typhimurium, Escherichia coli, Thermus aquaticus, Bacillus sp. (in: Bacteria), Neurospora crassa, Claviceps purpurea, Saccharomyces cerevisiae, Lactococcus lactis [Singh 1988b, Mazur 1987, Xing 1987, Schloss 1985, Grimminger 1979, DeFelice 1978, Chin 1973, Glatzer 1972, Chang 1997a, Roux 1996, Maier 1989, Poulsen 1989, Xing 1994, Snoep 1992]
- thiamine diphosphate (required cofactor, apparent Km: 0.0088 mM); Haloferax volcanii [Vyazmensky 2000]
- thiamine diphosphate (required, ThDP is anchored in the active site by a divalent metal ion cofactor such as Mg2+); Salmonella enterica subsp. enterica serovar Typhimurium, Escherichia coli, Nicotiana tabacum, Arabidopsis thaliana, Brassica napus, Nitrosomonas europaea, Helianthus annuus, Thermotoga maritima, Gossypium hirsutum, Saccharomyces cerevisiae [Duggleby 2008]
- thiamine diphosphate (residue Glu47 is involved in cofactor activation, substrate binding, and product elimination and plays a crucial catalytic role in the carboligation of the acceptor and the hydroxyethyl-thiamine diphosphate enamine intermediate. The Glu47-cofactor proton shuttle acts in concert with Gln110 in the carboligation); Escherichia coli [Vyazmensky 2011]
- thiamine diphosphate (saturated at 0.5 mM thiamine diphosphate); Zea mays [Singh 1988b]
- thiamine diphosphate (stimulates); Pseudomonas aeruginosa [Arfin 1973a]
- thiamine diphosphate (the mobile loop comprising residues 567-582 on the C-terminus are involved in the binding/stabilization of the active dimer and thiamin diphosphate binding, overview); Nicotiana tabacum [Karim 2006]

Metals and ions:
- AHASII is active in the presence of Mn2+, Mg2+, Ca2+, Cd2+, Co2+, Zn2+, Cu2+, Al3+, Ba2+ or Ni2+, the activity is about 50% for Ni2+ and 133% for Mn2+ as compared to Mg2+; Salmonella enterica subsp. enterica serovar Typhimurium [Duggleby 2008]
- a divalent ion is required; Escherichia coli [Pham 2010]
- enzyme AHAS is not specific as far as metal ions are concerned. It is active in presence of any metal ion like Mn2+, Mg2+, Ca2+, Cd2+; Salmonella enterica subsp. enterica serovar Typhimurium, Saccharomyces cerevisiae, Pseudomonas aeruginosa, Mycobacterium tuberculosis [Gokhale 2015]
- enzyme AHAS is not specific as far as metal ions are concerned. It is active in presence of any metal ion like Mn2+, Mg2+, Ca2+, Cd2+. Modeling of the activity of the metal ions in the catalytic mechanism of isozyme AHAS II; Escherichia coli [Gokhale 2015]
- no effect: Mn2+, Mg2+, Ca2+; Leuconostoc lactis [Carroll 1999]
- the AHAS activity is dependent on the ionic strength of the buffer and diminishes considerably (approximately 80%) when assayed in buffers with less than 100 mM concentrations. At concentrations higher than 100 mM the activity levels are quite similar (up to 500 mM is tested), suggesting it might be needed to maintain the functional oligomeric state of the enzyme; Thermotoga maritima [Eram 2015]
- the enzyme contains a divalent metal ion as cofactor; Saccharomyces cerevisiae [Lonhienne 2017b]
- the enzyme does not require a divalent cation for activity; Leuconostoc mesenteroides [Phalip 1995]
- Al3+ (activates); Salmonella enterica subsp. enterica serovar Typhimurium [Duggleby 2008]
- Ba2+ (activates); Salmonella enterica subsp. enterica serovar Typhimurium [Duggleby 2008]
- Ca2+ (activates); Salmonella enterica subsp. enterica serovar Typhimurium, Saccharomyces cerevisiae, Pseudomonas aeruginosa, Escherichia coli, Mycobacterium tuberculosis [Duggleby 2008, Gokhale 2015]
- Ca2+ (stimulates); Klebsiella aerogenes [St¸rmer 1969]
- Cd2+ (activates); Salmonella enterica subsp. enterica serovar Typhimurium, Saccharomyces cerevisiae, Pseudomonas aeruginosa, Escherichia coli, Mycobacterium tuberculosis [Duggleby 2008, Gokhale 2015]
- Co2+ (activates); Salmonella enterica subsp. enterica serovar Typhimurium [Duggleby 2008]
- K+ (mutant D428N, Km-value 19 mM, mutant D428E, Km-value 35 mM); Escherichia coli [Bar-Ilan 2001]
- KCl (maximal activity required KCl concentrations of greater than 3.5 M); Haloferax volcanii [Vyazmensky 2000]
- Mg2+; Klebsiella aerogenes, Corynebacterium glutamicum, Brassica rapa subsp. oleifera, Nicotiana tabacum, Haemophilus influenzae, Escherichia coli, Bacillus subtilis, Oryza sativa [St¸rmer 1969, Elisakova 2005, Wang 2007, Karim 2006, Choi 2007a, Yu 2007, Wiegeshoff 2007, Kawai 2007]
- Mg2+ (0.5 mM used in assay conditions); Descurainia sophia [Yang 2018]
- Mg2+ (1 mM used in assay conditions); Anabaena azotica [Zheng 2015]
- Mg2+ (10 mM used in assay conditions); Mycobacterium tuberculosis [Baig 2015, Lu 2015]
- Mg2+ (K0.5 is 1.160 mM); Bacillus anthracis [Choi 2007b]
- Mg2+ (K0.5 value for holoenzyme 0.02 mM, for the isolated large subunit 1.3 mM); Geobacillus stearothermophilus [Porat 2004]
- Mg2+ (Km value 0.00012 mM); Pseudomonas sp. [Lang 2011]
- Mg2+ (Km value 1.26 mM); Escherichia coli [Pham 2010]
- Mg2+ (Km: 0.022 mM); Salmonella enterica subsp. enterica serovar Typhimurium [Schloss 1985]
- Mg2+ (Km: 0.06 mM); Escherichia coli [Grimminger 1979]
- Mg2+ (Km: 0.28 mM); Saccharomyces cerevisiae [Poulsen 1989]
- Mg2+ (Km: 0.3 mM MgCl2); Methanococcus aeolicus [Xing 1994]
- Mg2+ (Km: 0.3 mM for isoenzyme I, 0.4 mM for isoenzyme III); Escherichia coli [DeFelice 1978]
- Mg2+ (Km: 1.01 mM); Cereibacter sphaeroides [Semeraro 1977]
- Mg2+ (Ks value 0.183 mM); Mycobacterium tuberculosis [Singh 2011]
- Mg2+ (Mg2 is probably the natural cofactor of the enzyme. Halofgerax volcanii is thought to contain a high intracellular Mg2+ concentration, as its native habitat, the Dead Sea, contains 1.4 M MgCl2. The endogenous metal is apparently tightly-enough bound so that added Mg2+ does not stimulate the activity); Haloferax volcanii [Vyazmensky 2000]
- Mg2+ (Mn2+ or Mg2+ required); Neurospora crassa, Claviceps purpurea, Methanococcus aeolicus [Glatzer 1972, Maier 1989, Xing 1994]
- Mg2+ (a bivalent metal cation is required); Salmonella enterica subsp. enterica serovar Typhimurium, Saccharomyces cerevisiae, Pseudomonas aeruginosa, Escherichia coli, Mycobacterium tuberculosis [Gokhale 2015]
- Mg2+ (a divalent metal ion is required); Mycobacterium tuberculosis [Choi 2006]
- Mg2+ (activates); Mycobacterium tuberculosis, Brassica napus [Choi 2005, Hu 2015]
- Mg2+ (divalent metal ion Mg2+ i required for catalytic activity. In catalysis, a divalent metal ion Mg2+ serves to anchor the diphosphate moiety of thiamine diphosphate at the active site of the catabolic enzyme); Enterococcus faecalis [Lee 2015]
- Mg2+ (independent); Enterococcus faecalis [Lee 2013b]
- Mg2+ (required); Salmonella enterica subsp. enterica serovar Typhimurium, Escherichia coli, Cereibacter sphaeroides, Pseudomonas aeruginosa, Thermus aquaticus, Bacillus sp. (in: Bacteria), Arabidopsis thaliana, Saccharomyces cerevisiae, Serratia marcescens, Azoarcus sp., Thermotoga maritima, Enterococcus faecalis, Bacillus subtilis, Mycobacterium tuberculosis, Pyrococcus furiosus, Myosoton aquaticum, Helianthus annuus, Poa annua, Thermus thermophilus, Schoenoplectiella juncoides [Schloss 1985, Grimminger 1979, Semeraro 1977, DeFelice 1978, Arfin 1973a, Chin 1973, Chang 1997a, Poulsen 1989, Yang 1993, Vinogradov 2005, Vinogradov 2006, Loschonsky 2014a, Eram 2015, Lee 2013a, Sommer 2015, Loschonsky 2014c, Gokhale 2015, Lee 2013b, Baig 2013, Nguyen 2016, Liu 2015, Ochogavia 2014, Brosnan 2016, Cheng 2016, Yamato 2013]
- Mg2+ (required); further papers [Garcia 2017a, Garcia 2017b]
- Mg2+ (required, spectral analysis and kinetics of Mg2+ binding, overview); Nicotiana tabacum [Kim 2005]
- Mg2+ (required, the Mg2+ cation is coordinated to residues of a single monomer, binding site structure, overview); Bacillus subtilis [Sommer 2015]
- Mg2+ (saturated at 1 mM MgCl2); Zea mays [Singh 1988b]
- Mg2+ (stimulates); Pseudomonas aeruginosa [Arfin 1973a]
- Mg2+ (strong requirement); Methanococcus aeolicus [Xing 1987]
- Mg2+ (the enzyme requires a divalent metal ion); Nicotiana tabacum, Salmonella enterica subsp. enterica serovar Typhimurium, Gossypium hirsutum, Saccharomyces cerevisiae [Le 2005c, Duggleby 2008]
- Mg2+ (the enzyme requires a divalent metal ion such as Mg2+ to anchor thiamine diphosphate); Mycobacterium tuberculosis [Baig 2013, Baig 2014]
- Mg2+ (the enzyme requires a divalent metal ion, involved in anchoring the cofactor thiamine diphosphate in the active site); Arabidopsis thaliana [Duggleby 2008]
- Mg2+ (the enzyme requires a divalent metal ion, involved in anchoring the thiamine diphosphate cofactor in the active site); Escherichia coli, Nicotiana tabacum, Brassica napus, Nitrosomonas europaea, Helianthus annuus, Thermotoga maritima [Duggleby 2008]
- Mg2+ (wild-type, Km-value 0.01 mM, mutant D428N, Km-value 0.21 mM, mutant D428E, Km-value 0.36 mM); Escherichia coli [Bar-Ilan 2001]
- Mg2+ activates, binding structure at the regulatory subunit; Escherichia coli [Kaplun 2006]
- MgATP2- (activates); Saccharomyces cerevisiae [Lee 2006]
- Mn2+; Claviceps purpurea [Maier 1989]
- Mn2+ (Km: 0.016 mM MnCl2); Methanococcus aeolicus [Xing 1994]
- Mn2+ (Mn2+ or Mg2+ required); Neurospora crassa, Methanococcus aeolicus [Glatzer 1972, Xing 1994]
- Mn2+ (activates); Salmonella enterica subsp. enterica serovar Typhimurium, Saccharomyces cerevisiae, Pseudomonas aeruginosa, Escherichia coli, Mycobacterium tuberculosis [Gokhale 2015]
- Mn2+ (activates, high concentrations inhibit); Haloferax volcanii [Vyazmensky 2000]
- Mn2+ (can substitute for Mg2+); Schizosaccharomyces pombe [McDonald 1973]
- Mn2+ (stimulates); Klebsiella aerogenes [St¸rmer 1969]
- Mn2+ (the activity is about 133% for Mn2+ as compared to Mg2+); Salmonella enterica subsp. enterica serovar Typhimurium [Duggleby 2008]
- Mn2+ (the enzyme requires a divalent metal ion); Nicotiana tabacum [Le 2005c]
- NaCl (while raising the NaCl concentration from 1.5 to 3.5 M leads to an increase in enzyme activity, this increase is 3fold lower than that detected in the presence of optimal KCl levels); Haloferax volcanii [Vyazmensky 2000]
- Ni2+ (stimulates); Klebsiella aerogenes [St¸rmer 1969]
- Ni2+ (the activity is about 50% for Ni2+ as compared to Mg2+); Salmonella enterica subsp. enterica serovar Typhimurium [Duggleby 2008]
- no effect: Mg2+; Lactococcus lactis [Kisrieva 2001]
- Zn2+ (activates); Salmonella enterica subsp. enterica serovar Typhimurium [Duggleby 2008]
- Zn2+ (stimulates); Klebsiella aerogenes [St¸rmer 1969]

References:
[Singh 1988b] Singh, B.K.; Stidham, M.A.; Shaner, D.L. Assay of acetohydroxyacid synthase (1988), Anal. Biochem., 171, 173-179.
[Mazur 1987] Mazur, B.J.; Chui, C.F.; Smith, J.K. Isolation and characterization of plant genes coding for acetolactate synthase, the target enzyme for two classes of herbicides (1987), Plant Physiol., 85, 1110-1117.
[Xing 1987] Xing, R.; Whitman, W.B. Sulfometuron methyl-sensitive and -resistant acetolactate synthases of the archaebacteria Methanococcus spp. (1987), J. Bacteriol., 169, 4486-4492.
[Schloss 1985] Schloss, J.V.; VanDyk, D.E.; Vasta, J.F.; Kutny, R.M. Purification and properties of Salmonella typhimurium acetolactate synthase isozyme II from Escherichia coli HB101/pDU9 (1985), Biochemistry, 24, 4952-4959.
[Grimminger 1979] Grimminger, H.; Umbarger, H.E. Acetohydroxy acid synthase I of Escherichia coli: purification and properties (1979), J. Bacteriol., 137, 846-853.
[Semeraro 1977] Semeraro, R.J.; Wixom, R.L. Studies in valine biosynthesis. X. The acetolactate synthase from Rhodopseudomonas spheroides (1977), Microbios, 20, 7-14.
[DeFelice 1978] DeFelice, M.; Squires, C.; Levinthal, M. A comparative study of the acetohydroxy acid synthase isoenzymes of Escherichia coli K-12 (1978), Biochim. Biophys. Acta, 541, 9-17.
[Arfin 1973a] Arfin, S.M.; Koziell, D.A. Acetolactate synthase of Pseudomonas aeruginosa I. Purification and allosteric properties (1973), Biochim. Biophys. Acta, 321, 348-355.
[Chin 1973] Chin, N.W.; Trela, J.M. Comparison of acetohydroxy-acid synthetases from two extreme thermophilic bacteria (1973), J. Bacteriol., 114, 674-678.
[McDonald 1973] McDonald, R.A.; Satyanarayana, T.; Kaplan, J.G. Biosynthesis of branched-chain amino acids in Schizosaccharomyces pombe: properties of acetohydroxy acid synthetase (1973), J. Bacteriol., 114, 332-340.
[Glatzer 1972] Glatzer, L.; Eakin, E.; Wagner, R.P. Acetohydroxy acid synthetase with a pH optimum of 7.5 from Neurospora crassa mitochondria: characterization and partial purification (1972), J. Bacteriol., 112, 453-464.
[St¸rmer 1969] St¸rmer, F.C.; Solberg, Y.; Hovig, T. The pH 6 acetolactate-forming enzyme from Aerobacter aerogenes. Molecular properties (1969), Eur. J. Biochem., 10, 251-260.
[Chang 1997a] Chang, A.K.; Duggleby, R.G. Expression, purification and characterization of Arabidopsis thaliana acetohydroxyacid synthase (1997), Biochem. J., 327, 161-169.
[Roux 1996] Roux, C.; Delfourne, E.; Bastide, J. Activation and inhibition of maize acetohydroxyacid synthase by thiamine analogues (1996), Plant Physiol. Biochem., 34, 293-299.
[Maier 1989] Maier, W.; Luthra, R.; Gröger, D. Acetohydroxyacid synthase from Claviceps purpurea: partial purification and characterization (1989), J. Basic Microbiol., 29, 483-490.
[Poulsen 1989] Poulsen, C.; Stougaard, P. Purification and properties of Saccharomyces cerevisiae acetolactate synthase from recombinant Escherichia coli (1989), Eur. J. Biochem., 185, 433-439.
[Phalip 1995] Phalip, V.; Schmitt, P.; Divies, C. Purification and characterization of the catabolic alpha-acetolactate synthase from Leuconostoc mesenteroides subsp. cremonis (1995), Curr. Microbiol., 31, 316-321.
[Xing 1994] Xing, R.; Whitman, W.B. Purification and characterization of the oxygen-sensitive acetohydroxy acid synthase from the archaebacterium Methanococcus aeolicus (1994), J. Bacteriol., 176, 1207-1213.
[Snoep 1992] Snoep, J.L.; Teixeira de Mattos, M.J.; Starrenburg, M.J.C.; Hugenholtz, J. Isolation, characterization, and physiological role of the pyruvate dehydrogenase complex and alpha-acetolactate synthase of Lactococcus lactis subsp. lactis bv. diacetylactis (1992), J. Bacteriol., 174, 4838.-4841.
[Yang 1993] Yang, J.H.; Kim, S.S. Purification and characterization of the valine sensitive acetolactate synthase from Serratia marcescens ATCC 25419 (1993), Biochim. Biophys. Acta, 1157, 178-184.
[Kisrieva 2001] Kisrieva, Y.S.; Serebrennikov, V.M.; Eneiskaya, E.V.; Zagustina, N.A.; Bezborodov, A.M. Isolation, purification, and characterization of acetolactate synthase from a Lactococcus lactis culture (2001), Appl. Biochem. Microbiol., 37, 201-205.
[Bar-Ilan 2001] Bar-Ilan, A.; Balan, V.; Tittmann, K.; Golbik, R.; Vyazmensky, M.; Hubner, G.; Barak, Z.; Chipman, D.M. Binding and activation of thiamin diphosphate in acetohydroxyacid synthase (2001), Biochemistry, 40, 11946-11954.
[Carroll 1999] Carroll, N.M.; Ross, R.P.; Kelly, S.M.; Price, N.C.; Sheehan, D.; Cogan, T.M. Characterization of recombinant acetolactate synthase from Leuconostoc lactis NCW1 (1999), Enzyme Microb. Technol., 25, 61-67.
[Elisakova 2005] Elisakova, V.; Patek, M.; Holatko, J.; Nesvera, J.; Leyval, D.; Goergen, J.L.; Delaunay, S. Feedback-resistant acetohydroxy acid synthase increases valine production in Corynebacterium glutamicum (2005), Appl. Environ. Microbiol., 71, 207-213.
[Vinogradov 2005] Vinogradov, M.; Kaplun, A.; Vyazmensky, M.; Engel, S.; Golbik, R.; Tittmann, K.; Uhlemann, K.; Meshalkina, L.; Barak, Z.; Huebner, G.; Chipman, D.M. Monitoring the acetohydroxy acid synthase reaction and related carboligations by circular dichroism spectroscopy (2005), Anal. Biochem., 342, 126-133.
[Lee 2006] Lee, Y.T.; Duggleby, R.G. Mutations in the regulatory subunit of yeast acetohydroxyacid synthase affect its activation by MgATP (2006), Biochem. J., 395, 331-336.
[Vinogradov 2006] Vinogradov, V.; Vyazmensky, M.; Engel, S.; Belenky, I.; Kaplun, A.; Kryukov, O.; Barak, Z.; Chipman, D.M. Acetohydroxyacid synthase isozyme I from Escherichia coli has unique catalytic and regulatory properties (2006), Biochim. Biophys. Acta, 1760, 356-363.
[Wang 2007] Wang, J.G.; Xiao, Y.J.; Li, Y.H.; Ma, Y.; Li, Z.M. Identification of some novel AHAS inhibitors via molecular docking and virtual screening approach (2007), Bioorg. Med. Chem., 15, 374-380.
[Kim 2005] Kim, J.; Choi, J.; Kim, B.; Yoon, M. Characterization of the catalytic properties of recombinant acetohydroxyacid synthase from tobacco (2005), Bull. Korean Chem. Soc., 26, 260-264.
[Choi 2006] Choi, K.; Noh, K.M.; Choi, J.; Park, J.; Won, H.; Kim, J.; Kim, J.; Yoon, M. Sulfonylurea is a non-competitive inhibitor of acetohydroxyacid synthase from Mycobacterium tuberculosis (2006), Bull. Korean Chem. Soc., 27, 1697-1700.
[Karim 2006] Karim, M.; Shim, M.; Kim, J.; Choi, K.; Kim, J.; Choi, J.; Yoon, M. The catalytic role of the W573 in the mobile loop of recombinant acetohydroxyacid synthase from tobacco (2006), Bull. Korean Chem. Soc., 27, 549-555.
[Chipman 2006] Chipman, D.M.; Duggleby, R.G.; Tittmann, K. Mechanisms of acetohydroxyacid synthases (2006), Curr. Opin. Chem. Biol., 10, 88.
[Choi 2005] Choi, K.J.; Yu, Y.G.; Hahn, H.G.; Choi, J.D.; Yoon, M.Y. Characterization of acetohydroxyacid synthase from Mycobacterium tuberculosis and the identification of its new inhibitor from the screening of a chemical library (2005), FEBS Lett., 579, 4903-4910.
[Le 2005c] Le, D.T.; Yoon, M.Y.; Kim, Y.T.; Choi, J.D. Roles of three well-conserved arginine residues in mediating the catalytic activity of tobacco acetohydroxy acid synthase (2005), J. Biochem., 138, 35-40.
[Kaplun 2006] Kaplun, A.; Vyazmensky, M.; Zherdev, Y.; Belenky, I.; Slutzker, A.; Mendel, S.; Barak, Z.; Chipman, D.M.; Shaanan, B. Structure of the regulatory subunit of acetohydroxyacid synthase isozyme III from Escherichia coli (2006), J. Mol. Biol., 357, 951-963.
[Choi 2007a] Choi, K.J.; Noh, K.M.; Kim, D.E.; Ha, B.H.; Kim, E.E.; Yoon, M.Y. Identification of the catalytic subunit of acetohydroxyacid synthase in Haemophilus influenzae and its potent inhibitors (2007), Arch. Biochem. Biophys., 466, 24-30.
[Choi 2007b] Choi, K.; Pham, C.N.; Jung, H.; Han, S.; Choi, J.; Kim, J.; Yoon, M. Expression of acetohydroxyacid synthase from Bacillus anthracis and its potent inhibitors (2007), Bull. Korean Chem. Soc., 28, 1109-1113.
[Yu 2007] Yu, Z.; Niu, C.; Ban, S.; Wen, X.; Xi, Z. Study on structure-activity relationship of mutation-dependent herbicide resistance acetohydroxyacid synthase through 3D-QSAR and mutation (2007), Chin. Sci. Bull., 52, 1929-1941.
[Wiegeshoff 2007] Wiegeshoff, F.; Marahiel, M.A. Characterization of a mutation in the acetolactate synthase of Bacillus subtilis that causes a cold-sensitive phenotype (2007), FEMS Microbiol. Lett., 272, 30-34.
[Kawai 2007] Kawai, K.; Kaku, K.; Izawa, N.; Shimizu, T.; Fukuda, A.; Tanaka, Y. A novel mutant acetolactate synthase gene from rice cells, which confers resistance to ALS-inhibiting herbicides (2007), J. Pestic. Sci., 32, 89-98.
[Duggleby 2008] Duggleby, R.G.; McCourt, J.A.; Guddat, L.W. Structure and mechanism of inhibition of plant acetohydroxyacid synthase (2008), Plant Physiol. Biochem., 46, 309-324.
[Vyazmensky 2011] Vyazmensky, M.; Steinmetz, A.; Meyer, D.; Golbik, R.; Barak, Z.; Tittmann, K.; Chipman, D.M. Significant catalytic roles for Glu47 and Gln 110 in all four of the C-C bond-making and -breaking steps of the reactions of acetohydroxyacid synthase II (2011), Biochemistry, 50, 3250-3260.
[Pham 2010] Pham, N.C.; Moon, J.Y.; Cho, J.H.; Lee, S.J.; Park, J.S.; Kim, D.E.; Park, Y.; Yoon, M.Y. Characterization of acetohydroxyacid synthase I from Escherichia coli K-12 and identification of its inhibitors (2010), Biosci. Biotechnol. Biochem., 74, 2281-2286.
[Lang 2011] Lang, Z.F.; Shen, J.J.; Cai, S.; Zhang, J.; He, J.; Li, S.P. Expression, characterization, and site-directed mutation of a multiple herbicide-resistant acetohydroxyacid synthase (rAHAS) from Pseudomonas sp. Lm10 (2011), Curr. Microbiol., 63, 145-150.
[Choi 2010] Choi, J.; Gedi, V.; Pham, C.; Ryu, K.; Lee, H.; Kim, G.; Yoon, M. Site-directed mutagenesis of catalytic and regulatory subunits of Mycobacterium tuberculosis acetohydroxyacid synthase (2010), Enzyme Microb. Technol., 46, 304-308.
[Singh 2011] Singh, V.; Chandra, D.; Srivastava, B.S.; Srivastava, R. Biochemical and transcription analysis of acetohydroxyacid synthase isoforms in Mycobacterium tuberculosis identifies these enzymes as potential targets for drug development (2011), Microbiology, 157, 29-37.
[Vyazmensky 2000] Vyazmensky, M.; Barak, Z.; Chipman, D.M., Eichler, J. Characterization of acetohydroxy acid synthase activity in the archaeon Haloferax volcanii (2000), Comp. Biochem. Physiol. B Biochem. Mol. Biol., 125, 205-210.
[Lehwald 2010] Lehwald, P.; Richter, M.; Roehr, C.; Liu, H.; Mueller, M. Asymmetric intermolecular crossed aldehyde-ketone condensation through enzymatic carboligation reaction (2010), Angew. Chem. Int. Ed. Engl., 49, 2389-2392.
[Loschonsky 2014a] Loschonsky, S.; Wacker, T.; Waltzer, S.; Giovannini, P.P.; McLeish, M.J.; Andrade, S.L.; Mueller, M. Extended reaction scope of thiamine diphosphate dependent cyclohexane-1,2-dione hydrolase: from C-C bond cleavage to C-C bond ligation (2014), Angew. Chem. Int. Ed. Engl., 53, 14402-14406.
[Eram 2015] Eram, M.; Sarafuddin, B.; Gong, F.; Ma, K. Characterization of acetohydroxyacid synthase from the hyperthermophilic bacterium (2015), Biochem. Biophys. Rep., 4, 89-97.
[Lee 2013a] Lee, M.; Lee, S.; Cho, J.; Ryu, S.; Koo, B.; Yoon, M. Role of a highly conserved and catalytically important glutamate-49 in the Enterococcus faecalis acetolactate synthase (2013), Bull. Korean Chem. Soc., 34, 669-672.
[Loschonsky 2014b] Loschonsky, S.; Waltzer, S.; Fraas, S.; Wacker, T.; Andrade, S.L.; Kroneck, P.M.; Mueller, M. Catalytic scope of the thiamine-dependent multifunctional enzyme cyclohexane-1,2-dione hydrolase (2014), ChemBioChem, 15, 389-392.
[Sommer 2015] Sommer, B.; von Moeller, H.; Haack, M.; Qoura, F.; Langner, C.; Bourenkov, G.; Garbe, D.; Loll, B.; Brueck, T. Detailed structure-function correlations of Bacillus subtilis acetolactate synthase (2015), ChemBioChem, 16, 110-118.
[Loschonsky 2014c] Loschonsky, S.; Waltzer, S.; Brecht, V.; Mueller, M. Elucidation of the enantioselective cyclohexane-1,2-dione hydrolase catalyzed formation of (S)-acetoin (2014), ChemCatChem, 6, 969-972.
[Gokhale 2015] Gokhale, K.; Tilak, B. Mechanisms of bacterial acetohydroxyacid synthase (AHAS) and specific inhibitors of Mycobacterium tuberculosis AHAS as potential drug candidates against tuberculosis (2015), Curr. Drug Targets, 16, 689-699.
[Lee 2013b] Lee, S.; Kim, J.; La, I.; Kim, S.; Yoon, M. Characterization of recombinant FAD-independent catabolic acetolactate synthase from Enterococcus faecalis V583 (2013), Enzyme Microb. Technol., 52, 54-59.
[Baig 2013] Baig, I.A.; Gedi, V.; Lee, S.C.; Koh, S.H.; Yoon, M.Y. Role of a highly conserved proline-126 in ThDP binding of Mycobacterium tuberculosis acetohydroxyacid synthase (2013), Enzyme Microb. Technol., 53, 243-249.
[Baig 2014] Baig, I.A.; Moon, J.Y.; Kim, M.S.; Koo, B.S.; Yoon, M.Y. Structural and functional significance of the highly-conserved residues in Mycobacterium tuberculosis acetohydroxyacid synthase (2014), Enzyme Microb. Technol., 58-59, 52-59.
[Lee 2015] Lee, S.C.; Jung, I.P.; Baig, I.A.; Chien, P.N.; La, I.J.; Yoon, M.Y. Mutational analysis of critical residues of FAD-independent catabolic acetolactate synthase from Enterococcus faecalis V583 (2015), Int. J. Biol. Macromol., 72, 104-109.
[Zuljan 2014] Zuljan, F.A.; Repizo, G.D.; Alarcon, S.H.; Magni, C. alpha-Acetolactate synthase of Lactococcus lactis contributes to pH homeostasis in acid stress conditions (2014), Int. J. Food Microbiol., 188, 99-107.
[Nguyen 2016] Nguyen, D.; Lipscomb, G.; Schut, G.; Vaccaro, B.; Basen, M.; Kelly, R.; Adams, M. Temperature-dependent acetoin production by Pyrococcus furiosus is catalyzed by a biosynthetic acetolactate synthase and its deletion improves ethanol production (2016), Metab. Eng., 34, 71-79.
[Du 2013] Du, Y.; Zhang, H.; Hong, L.; Wang, J.; Zheng, X.; Zhang, Z. Acetolactate synthases MoIlv2 and MoIlv6 are required for infection-related morphogenesis in Magnaporthe oryzae (2013), Mol. Plant Pathol., 14, 870-884.
[Liu 2015] Liu, W.; Yuan, G.; Du, L.; Guo, W.; Li, L.; Bi, Y.; Wang, J. A novel Pro197Glu substitution in acetolactate synthase (ALS) confers broad-spectrum resistance across ALS inhibitors (2015), Pestic. Biochem. Physiol., 117, 31-38.
[Ochogavia 2014] Ochogavia, A.C.; Breccia, G.; Vega, T.; Felitti, S.A.; Picardi, L.A.; Nestares, G. Acetohydroxyacid synthase activity and transcripts profiling reveal tissue-specific regulation of ahas genes in sunflower (2014), Plant Sci., 224, 144-150.
[Brosnan 2016] Brosnan, J.T.; Vargas, J.J.; Breeden, G.K.; Grier, L.; Aponte, R.A.; Tresch, S.; Laforest, M. A new amino acid substitution (Ala-205-Phe) in acetolactate synthase (ALS) confers broad spectrum resistance to ALS-inhibiting herbicides (2016), Planta, 243, 149-159.
[Cheng 2016] Cheng, M.; Yoshiyasu, H.; Okano, K.; Ohtake, H.; Honda, K. Redirection of the reaction specificity of a thermophilic acetolactate synthase toward acetaldehyde formation (2016), PLoS ONE, 11, e0146146.
[Yamato 2013] Yamato, S.; Sada, Y.; Ikeda, H. Characterization of acetolactate synthase from sulfonylurea herbicide-resistant Schoenoplectus juncoides (2013), Weed Biol. Manag., 13, 104-113.
[Porat 2004] Porat, I.; Vinogradov, M.; Vyazmensky, M.; Lu, C.D.; Chipman, D.M.; Abdelal, A.T.; Barak, Z. Cloning and characterization of acetohydroxyacid synthase from Bacillus stearothermophilus (2004), J. Bacteriol., 186, 570-574.
[Hu 2015] Hu, M.; Pu, H.; Long, W.; Gao, J.; Qi, C.; Zhang, J.; Chen, S. Enzymatic characteristics of acetolactate synthase mutant S638N in Brassica napus and its resistance to ALS inhibitor herbicides (2015), Acta Agron. Sin., 41, 1353-1360 .
[Baig 2015] Baig, I.A.; Moon, J.Y.; Lee, S.C.; Ryoo, S.W.; Yoon, M.Y. Development of ssDNA aptamers as potent inhibitors of Mycobacterium tuberculosis acetohydroxyacid synthase (2015), Biochim. Biophys. Acta, 1854, 1338-1350 .
[Huo 2018] Huo, Y.; Zhan, Y.; Wang, Q.; Li, S.; Yang, S.; Nomura, C.T.; Wang, C.; Chen, S. Acetolactate synthase (AlsS) in Bacillus licheniformis WX-02 enzymatic properties and efficient functions for acetoin/butanediol and L-valine biosynthesis (2018), Bioprocess Biosyst. Eng., 41, 87-96 .
[Lonhienne 2017b] Lonhienne, T.; Garcia, M.; Noble, C.; Harmer, J.; Fraser, J.; Williams, C.; Guddat, L. High resolution crystal structures of the acetohydroxyacid synthase-pyruvate complex provide new insights into its catalytic mechanism (2017), ChemistrySelect, 2, 11981-11988 .
[Liu 2019] Liu, Y.; Wang, X.; Zhan, J.; Hu, J. The 138th residue of acetohydroxyacid synthase in Corynebacterium glutamicum is important for the substrate binding specificity (2019), Enzyme Microb. Technol., 129, 109357 .
[Lu 2015] Lu, W.; Baig, I.A.; Sun, H.J.; Cui, C.J.; Guo, R.; Jung, I.P.; Wang, D.; Dong, M.; Yoon, M.Y.; Wang, J.G. Synthesis, crystal structure and biological evaluation of substituted quinazolinone benzoates as novel antituberculosis agents targeting acetohydroxyacid synthase (2015), Eur. J. Med. Chem., 94, 298-305 .
[Garcia 2017a] Garcia, M.D.; Wang, J.G.; Lonhienne, T.; Guddat, L.W. Crystal structure of plant acetohydroxyacid synthase, the target for several commercial herbicides (2017), FEBS J., 284, 2037-2051 .
[Vercellino 2018] Vercellino, R.B.; Pandolfo, C.E.; Breccia, G.; Cantamutto, M.; Presotto, A. AHAS Trp574Leu substitution in Raphanus sativus L. screening, enzyme activity and fitness cost (2018), Pest Manag. Sci., 74, 1600-1607 .
[Yang 2018] Yang, Q.; Deng, W.; Wang, S.; Liu, H.; Li, X.; Zheng, M. Effects of resistance mutations of Pro197, Asp376 and Trp574 on the characteristics of acetohydroxyacid synthase (AHAS) isozymes (2018), Pest Manag. Sci., 74, 1870-1879 .
[Garcia 2017b] Garcia, M.D.; Nouwens, A.; Lonhienne, T.G.; Guddat, L.W. Comprehensive understanding of acetohydroxyacid synthase inhibition by different herbicide families (2017), Proc. Natl. Acad. Sci. USA, 114, E1091-E1100 .
[Lonhienne 2018] Lonhienne, T.; Garcia, M.D.; Pierens, G.; Mobli, M.; Nouwens, A.; Guddat, L.W. Structural insights into the mechanism of inhibition of AHAS by herbicides (2018), Proc. Natl. Acad. Sci. USA, 115, E1945-E1954 .
[Zheng 2015] Zheng, P.; Sun, X.; Guo, L.; Shen, J. Cloning, expression, and characterization of an acetolactate synthase (ALS) gene from Anabaena azotica (2015), Process Biochem., 50, 1349-1356 .